Syce2 (MGI:MGI:1919096)
Organism: Mus musculus
Type: Gene Ontology causal activity model

Annotated activities:
- Syce2 acts causally upstream of or within synaptonemal complex assembly (occurs in spermatocyte; occurs in testis) [curator inference: PMID 15944401]
- Syce2 has protein binding [physical interaction: PMID 23810942]
- Syce2 has protein binding; input Syce1 [physical interaction: PMID 15944401]
- Syce2 has protein binding; input Sycp1 [physical interaction: PMID 15944401]
- Syce2 has protein binding; input Tex12; occurs in testis [physical interaction: PMID 16968740]
- Syce2 has protein binding; input Syce2 [physical interaction: PMID 15944401]
Other statements:
- Syce2 (located in central element (part of oocyte)) [direct assay: PMID 22164254]
- Syce2 (located in central element) [direct assay: PMID 22854038]
- Syce2 (located in nucleus) [direct assay: PMID 22863743]
- Syce2 (located in synaptonemal complex) [sequence similarity: PMID 16968740]